Pyruvate oxidation
KEGG network element N01603, Homo sapiens
Type: Reference

[Definition]
Pyruvate+Lipoyl-E2 -- PDH >> DLAT -> AcCoA+Dihydrolipoyl-E2

[Steps]
1. Pyruvate+Lipoyl-E2 (Pyruvate+Enzyme N6-(lipoyl)lysine) is converted or moved to AcCoA+Dihydrolipoyl-E2 (Acetyl-CoA+Enzyme N6-(dihydrolipoyl)lysine) by PDH ((PDHA1, PDHA2)+PDHB), then DLAT.

[Metabolites]
* Pyruvate (C00022)
* [E2 protein] N6-(lipoyl)lysine (C15972)
* Acetyl-CoA (C00024)
* [E2 protein] N6-(dihydrolipoyl)lysine (C15973)

[Genes]
* PDHA1; pyruvate dehydrogenase E1 subunit alpha 1 (GeneID 5160)
* PDHA2; pyruvate dehydrogenase E1 subunit alpha 2 (GeneID 5161)
* PDHB; pyruvate dehydrogenase E1 subunit beta (GeneID 5162)
* DLAT; dihydrolipoamide S-acetyltransferase (GeneID 1737)

[Network maps]
* Citrate cycle and pyruvate metabolism (nt06031)
* Lipoic acid metabolism (nt06032)

[Pathways]
* Citrate cycle (TCA cycle) (hsa00020)
* Pyruvate metabolism (hsa00620)
